MNXR142914: Acetone exchange

Reaction: acetone [side 1] = acetone [side 2]
Mass and charge balanced. Transport between compartments.
Compounds:
- acetone (MNXM398; chebi:15347), C3H6O, charge 0, SMILES CC(C)=O

The same reaction in each source database:
- BiGG ACEt: Acetone [extracellular] = Acetone [cytosol]
- BiGG EX_acetone_e (Acetone exchange): Acetone [model boundary] = Acetone [extracellular]
- BiGG r0927 (Free Diffusion): Acetone [extracellular] = Acetone [mitochondrion]
- VMH r0927: acetone [mitochondrion] => acetone [extracellular]
